p38 Mapk signaling pathway
Mus musculus pathway, WikiPathways WP350
This pathway was inferred from Homo sapiens pathway WP400 (r95117)] with a 100.0% conversion rate.
Classified as: p38 MAPK signaling pathway

p38 MAPKs are members of the MAPK family that are activated by a variety of environmental stresses and inflammatory cytokines. Stress signals are delivered to this cascade by members of small GTPases of the Rho family (Rac, Rho, Cdc42). As with other MAPK cascades, the membrane-proximal component is a MAPKKK, typically a MEKK or a mixed lineage kinase (MLK). The MAPKKK phosphorylates and activated MKK3/5, the p38 MAPK kinase. MKK3/6 can also be activated directly by ASK1, which is stimulated by apoptotic stimuli. P38 MAK is involved in regulation of Hsp27 and MAPKAP-2 and several transcription factors including ATF2, STAT1, THE Max/Myc complex, MEF-2, ELK-1 and indirectly CREB via activation of MSK1.

Interactions (the order is not curated; it follows the arrows of the diagram):
1. Tgfb2 -- Tgfbr1
2. Tgfbr1 leads to Map3k7
3. Map3k7 leads to Map2k6
4. Map2k6 leads to Mapk14
5. Mapk14 leads to Pla2g4a
6. Mapk14 leads to Mknk1
7. Mapk14 leads to Gm42878
8. Mapk14 leads to Mapk14 (Translocate)
9. Mknk1 leads to Translation
10. Gm42878 leads to Hspb1
11. Mapk14 leads to Mapkapk2
12. Mapk14 leads to Rps6ka5
13. Mapk14 leads to Elk1
14. Mapk14 leads to Mef2d
15. Mapk14 leads to (Max, Myc)
16. Mapk14 leads to Stat1
17. Mapk14 leads to Atf2
18. Mapk14 leads to Ddit3
19. Mapkapk2 leads to Mapkapk2 (Translocate)
20. Mapkapk2 leads to Creb1
21. Mapkapk2 leads to Hspb1
22. Rps6ka5 leads to Creb1
23. Rps6ka5 leads to Hmgn1
24. Stress: Osmotic shock g-radiation, Anisomycin leads to Cdc42
25. Stress: Osmotic shock g-radiation, Anisomycin leads to Rac1
26. Cdc42 leads to Map3k9
27. Map3k9 leads to Map2k4
28. Map3k9 leads to Map2k6
29. Map2k4 leads to Mapk14
30. Rac1 leads to Map3k9
31. Rac1 leads to Map3k1
32. Map3k1 leads to Map2k4
33. (Traf2, Ripk1, Daxx, Tradd) -- FASL, Inflammatory Cytokines, UV, etc.
34. (Traf2, Ripk1, Daxx, Tradd) leads to Map3k5
35. Map3k5 leads to [Apoptosis]
36. Map3k5 leads to Map2k6
37. (Grb2, Shc1, Rasgrf1) -- Hras
38. Hras leads to Rac1
39. Rasgrf1 -- Growth Factors, UV Trophic Factors, etc.
40. Transcription factors -> DNA transcription (transcription/translation)
41. DNA transcription leads to Cytokines Production, Apoptosis, etc.

Genes and proteins (34): Mapkapk2, Grb2, Traf2, Gm42878, Hspb1, Shc1, Map2k6, Map3k9, Rac1, Tgfbr1, Mef2d, Atf2, Stat1, Creb1, Map3k5, Mknk1, Map3k7, Ripk1, Rps6ka5, Mapk14, Elk1, Max, Hras, Cdc42, Hmgn1, Pla2g4a, Map2k4, Ddit3, Rasgrf1, Tgfb2, Daxx, Map3k1, Myc, Tradd

Linked pathways: Apoptosis
Notes on components:
- Ripk1: receptor (TNFRSF)-interacting serine-threonine kinase 1
- Rasgrf1: PDZ domain containing guanine nucleotide exchange
References:
- Herlaar E et al. (1999) p38 MAPK signalling cascades in inflammatory disease. Mol Med Today. PMID 10498912
- Ichijo H (1999) From receptors to stress-activated MAP kinases. Oncogene. PMID 10557099
- Kyriakis JM (1999) Making the connection: coupling of stress-activated ERK/MAPK (extracellular-signal-regulated kinase/mitogen-activated protein kinase) core signalling modules to extracellular stimuli and biological responses. Biochem Soc Symp. PMID 10207619
- Lewis TS et al. (2000) Identification of novel MAP kinase pathway signaling targets by functional proteomics and mass spectrometry. Mol Cell. PMID 11163208
- Li S et al. (1999) Cell-type-specific activation of p38 protein kinase cascades by the novel tumor promoter palytoxin. Toxicol Appl Pharmacol. PMID 10527909
- Roberson MS et al. (1999) Activation of the p38 mitogen-activated protein kinase pathway by gonadotropin-releasing hormone. Endocrinology. PMID 10067858
- Tibbles LA et al. (1999) The stress-activated protein kinase pathways. Cell Mol Life Sci. PMID 10487205
- Wysk M et al. (1999) Requirement of mitogen-activated protein kinase kinase 3 (MKK3) for tumor necrosis factor-induced cytokine expression. Proc Natl Acad Sci U S A. PMID 10097111